MNXR144452: phosphoglycerate kinase

Reaction: Glyceric acid 1,3-biphosphate (MNXM1364465) + 2'-Fluoro-5-methyl-beta-L-arabinofuranosyluracil-diphosphate (MNXM165577) = 2'-Fluoro-5-methyl-beta-L-arabinofuranosyluracil-triphosphate (MNXM165578) + (2R)-3-phosphoglycerate (MNXM727604)
Not balanced or not checked.
Compounds:
- Glyceric acid 1,3-biphosphate (MNXM1364465; chebi:89363), C3H8O10P2, charge 0, SMILES O=C(OP(=O)(O)O)C(O)COP(=O)(O)O
- 2'-Fluoro-5-methyl-beta-L-arabinofuranosyluracil-diphosphate (MNXM165577; sabiorkM:21220)
- 2'-Fluoro-5-methyl-beta-L-arabinofuranosyluracil-triphosphate (MNXM165578; sabiorkM:21221)
- (2R)-3-phosphoglycerate (MNXM727604; chebi:58272), C3H4O7P, charge -3, SMILES O=C([O-])[C@H](O)COP(=O)([O-])[O-]
EC numbers: 2.7.2.3 (phosphoglycerate kinase)

The same reaction in each source database:
- SABIO-RK 7164: Glycerate 1,3-bisphosphate + 2'-Fluoro-5-methyl-beta-L-arabinofuranosyluracil-diphosphate = Glycerate 3-phosphate + 2'-Fluoro-5-methyl-beta-L-arabinofuranosyluracil-triphosphate
